MNXR95650: 1-Alkyl 2-Acylglycerol 3-Phosphocholine Transport, Vescicular

Reaction: a 1-O-alkyl-sn-glycero-3-phosphocholine [side 1] = a 1-O-alkyl-sn-glycero-3-phosphocholine [side 2]
Mass and charge balanced. Transport between compartments.

The same reaction in each source database:
- BiGG AK2LGCHOLt (1-Alkyl 2-Acylglycerol 3-Phosphocholine Transport, Vescicular): 1-alkyl 2-lysoglycerol 3-phosphocholine [cytosol] = 1-alkyl 2-lysoglycerol 3-phosphocholine [extracellular]
- BiGG EX_ak2lgchol_hs_e (1-alkyl 2-lysoglycerol 3-phosphocholine exchange): 1-alkyl 2-lysoglycerol 3-phosphocholine [model boundary] = 1-alkyl 2-lysoglycerol 3-phosphocholine [extracellular]
